Pathway figure: Cardiomyocyte death in sepsis: Mechanisms and regulation
Paper: Cardiomyocyte death in sepsis: Mechanisms and regulation. Geping Zhang, et al. Mol Med Rep. 2022 Aug;26(2):257. PMC9218731, F1
Automatic matches of the figure's words to Homo sapiens gene names (unchecked): TLR4, PANX1, GSDMD, RIPK1, RIPK3, MLKL, MCU, NLRP3, DAPK1, GPX4, SIRT1

Caption: Interplay of cardiomyocyte death signalling pathways in sepsis. PAMPs and DAMPs activate pyroptosis via classical NLRP3 inflammasome pathways. TLR4 involves pyroptosis, apoptosis and necroptosis. Decreased ATP production following mitochondrial damage increases TLR4-mediated atypical pyroptosis activation pathway. Activation of RIPK1 regulates necroptosis and induces apoptosis under oxidative stress and inflammatory processes. Level of intracellular calcium ions, function of MCU, and iron transporters are associated with occurrence of mitochondria-mediated pyroptosis and ferroptosis. Beclin-1 regulates autophagy and apoptosis during infection. DAPK1 regulates necroptosis, apoptosis, autophagy and ferroptosis, inhibits necroptosis by activating P38 MAPK pathway and regulates mitochondrial autophagy by promoting expression of SIRT1. FSP1/CoQ/NADPH pathway regulates ferroptosis. PAMPs, pathogen-associated molecular patterns; DAMPs, damage-associated molecular patterns; TLR4, Toll-like receptor 4; RIPK, receptor-interacting protein kinase; MLKL, mixed lineage kinase domain-like; GSH, glutathione; GPX4, glutathione peroxidase 4; FSP1, ferroptosis suppressor protein 1; CoQ, coenzyme Q; Panx-1, pannexin-1; Fer-1, ferrostatin-1; DAPK1, death-related protein kinase 1; ROS, reactive oxygen species; MCU, mitochondrial calcium uniporter; MPT, mitochondrial permeability transition; MRCD, mitochondrial respiratory chain disorder; SIRT1, Sirtuin 1; GSDMD, gasdermin D.
